Pathway figure: Bacterial Translocation in Gastrointestinal Cancers and Cancer Treatment
Paper: Bacterial Translocation in Gastrointestinal Cancers and Cancer Treatment. Keita Kouzu, et al. Biomedicines. 2022 Feb;10(2):380. PMC8962358, F1
Possible Homo sapiens genes, matched automatically to the figure's text: IRF6, IRAK1, MAP3K7, NR2C2, CHUK, IKBKB, IKBKG, IKBKE, TBK1, TLR4, MYD88, NFKB1

Caption: TLR4/MyD88/NF-κB pathway involved in the carcinogenesis of colorectal cancer. LPS, lipopolysaccharide; TLR, Toll-like receptor; IRAK, IL-1 receptor associated kinase; TAK1, transforming growth factor β activated kinase 1; IKK, IκB kinase.
